2-Amino-3-sulfanylprop-2-enoate-HlmE (cpd37245) in ModelSEED biochemistry

formula C17H30N4O9PR2S2, charge 1; SMILES *[NH2+][C@@H](COP(=O)([O-])OCC(C)(C)[C@@H](O)C(=O)NCCC(=O)NCCSC(=O)C([NH3+])C=S)C(*)=O

Synonyms: a (2E)-2-amino-3-sulfanylprop-2-enoyl-[HlmE non-ribosomal peptide synthetase]

MetaCyc 2-Amino-3-sulfanylprop-2-enoate-HlmE

Formed in:
- Acceptor + CPD-12087 <=> Donor-H2 + 2-Amino-3-sulfanylprop-2-enoate-HlmE (rxn48288)
Consumed in:
- ATP + L-Cysteine + Acceptor + 2-Amino-3-sulfanylprop-2-enoate-HlmE <=> PPi + AMP + H+ + Donor-H2 + Cys-Cys-HlmE (rxn42521)